# RhaR regulon

Organism: Arthrobacter aurescens TC1
Source: RegPrecise 3
Regulator type: Transcription factor
Regulation mode: repressor
Size: 11 genes in 4 operons
Method: comparative genomics reconstruction; positions are relative to the first gene's start codon

Regulated operons:
Operon rhaM-rhaI-rhaEW-rhaB
  Sites: AATTTGAATCGTAACAAATG at -57 (score 5.2); CAAATGAAACGATTCAAAGA at -43 (score 5.5)
  rhaM (AAur_3714): L-rhamnose mutarotase
  rhaI (AAur_3715): Predicted L-rhamnose isomerase RhaI (EC 5.3.1.14)
  rhaEW (AAur_3716): Predicted rhamnulose-1-phosphate aldolase (EC 4.1.2.19) / Predicted lactaldehyde dehydrogenase (EC 1.2.1.22)
  rhaB (AAur_3717): Rhamnulokinase (EC 2.7.1.5)
Operon rhaR
  Sites: TCTTTGAATCGTTTCATTTG at -103 (score 5.5); CATTTGTTACGATTCAAATT at -89 (score 5.2)
  rhaR (AAur_3713): Transcriptional regulator of rhamnose utilization, LacI family
Operon AAur_3304
  Site: GGTTTGAATCGTTACATTTT at -160 (score 5.1)
  AAur_3304: oxidoreductase domain protein
Operon rhiN-rhiF-rhiG-AAur_3306-AAur_3305
  Site: ATATTGTATCGATTCAGAAC at -91 (score 4.9)
  rhiN (AAur_3309): Putatuve rhamnogalacturonides ABC transporter, substrate-binding protein
  rhiF (AAur_3308): Putatuve rhamnogalacturonides ABC transporter, permease component 1
  rhiG (AAur_3307): Putatuve rhamnogalacturonides ABC transporter, permease component 2
  AAur_3306: hypothetical protein
  AAur_3305: putative transmembrane efflux protein (MFS)

Biological process: Rhamnose utilization
Effector: Rhamnose
Regulator family: LacI
Regulator locus tag: AAur_3713
Regulog: RhaR - Micrococcineae
